CellML model, repository ModelEngineering/ExplorerSB: A phantom bursting mechanism for episodic bursting

Publication: PMID 18648884

This CellML model runs in both OpenCell and COR but it does not yet replicate the published results (figure 7 in the original paper) because the model requires a stochastic wiener process to introduce noise into the model. Until stochastic processes can be descibed in CellML "w" in this model has been set to 1.
ABSTRACT: We describe a novel dynamic mechanism for episodic or compound bursting oscillations, in which bursts of electrical impulses are clustered together into episodes, separated by long silent phases. We demonstrate the mechanism for episodic bursting using a minimal mathematical model for "phantom bursting." Depending on the location in parameter space, this model can produce fast, medium, or slow bursting, or in the present case, fast, slow, and episodic bursting. The episodic bursting is modestly robust to noise and to parameter variation, and the effect that noise has on the episodic bursting pattern is quite different from that of an alternate episodic burst mechanism in which the slow envelope is produced by metabolic oscillations. This mechanism could account for episodic bursting produced in endocrine cells or neurons, such as pancreatic islets or gonadotropin releasing neurons of the hypothalamus.s.
The original paper reference is cited below.
A phantom bursting mechanism for episodic bursting, R. Bertram, J. Rhoads and W.P. Cimbora, 2008, Bulletin of Mathematical Biology, 70, 1979-1993. PubMed ID: 18648884

Component membrane
  values: V = -40 millivolt, Cm = 4525 femtofarad
  d(V)/dtime = (-(Ica + Is1 + Is2 + Il + Ik)) / Cm
Component Ica
  values: gCa = 280 picosiemens, VCa = 100 millivolt
  Ica = gCa * m_infinity * (V - VCa)
Component m
  values: vm = -22 millivolt, sm = 7.5 millivolt
  m_infinity = 1 / (1 + exp((vm - V) / sm))
Component Is1
  values: gs1 = 22 picosiemens
  Is1 = gs1 * s1 * (V - VK)
Component s1
  values: s1 = 0.9, autos1 = 1, s1knot = 1, tau_s1 = 1000 millisecond, vs1 = -50 millivolt, ss1 = 5 millivolt
  d(s1)/dtime = autos1 * (s1_infinity - s1) / tau_s1 + (1 - autos1) * (s1knot - s1)
  s1_infinity = 1 / (1 + exp((vs1 - V) / ss1))
Component Ik
  values: VK = -80 millivolt, gK = 1300 picosiemens
  Ik = gK * n * (V - VK)
Component n
  values: n = 0, tau_n_bar = 8.25 millisecond, vn = -9 millivolt, sn = 10 millivolt
  d(n)/dtime = (n_infinity - n) / tau_n
  n_infinity = 1 / (1 + exp((vn - V) / sn))
  tau_n = tau_n_bar / (1 + exp((V - vn) / sn))
Component Il
  values: gl = 41 picosiemens, Vl = -40 millivolt, p = 0.14, alpha_p = 1, tau_p = 100 millisecond, p0 = 0.2, noise = 1, w = 1, delNoise = 3
  Il = gl * q * (V - Vl)
  q = (1 + p) / 2
  d(p)/dtime = (alpha_p * (1 - p) - beta_p * p) / tau_p + noise * w * sigma
  beta_p = alpha_p * (1 / p0 - 1)
  nstoc = 1000 / delNoise^2
  sigma = sqrt((alpha_p * (1 - p) + beta_p * p) / (tau_p * nstoc))
Component Is2
  values: gs2 = 16 picosiemens
  Is2 = gs2 * s2 * (V - VK)
Component s2
  values: s2 = 0.5, autos2 = 1, s2knot = 0.47, tau_s2 = 30000 millisecond, vs2 = -40 millivolt, ss2 = 15 millivolt
  d(s2)/dtime = autos2 * (s2_infinity - s2) / tau_s2 + (1 - autos2) * (s2knot - s2)
  s2_infinity = 1 / (1 + exp((vs2 - V) / ss2))